IscR regulon
Shewanella oneidensis MR-1, RegPrecise 3

Biological process: Iron-sulfur cluster biogenesis
Effector: Iron-sulfur cluster redox state
Regulator family: Rrf2
Regulator locus tag: SO_2263
Regulog: IscR - Shewanellaceae
Regulator type: Transcription factor
Regulation mode: repressor
Size: 10 genes in 5 operons
Method: comparative genomics reconstruction; positions are relative to the first gene's start codon

Regulated operons:
Operon iscR-iscS-iscU-iscA-hscB-hscA
  Sites: ATACTTGAGTGATTTACTAGGTTTT at -90 (score 5.5); ATACTTGACTGATTTACTCGGGTAT at -65 (score 6.4)
  iscR (SO_2263): Iron-sulfur cluster regulator IscR
  iscS (SO_2264): Cysteine desulfurase (EC 2.8.1.7), IscS subfamily
  iscU (SO_2265): Iron-sulfur cluster assembly scaffold protein IscU
  iscA (SO_2266): Iron binding protein IscA for iron-sulfur cluster assembly
  hscB (SO_2267): Chaperone protein HscB
  hscA (SO_2268): Chaperone protein HscA
Operon nfuA
  Site: AATTCTTACTAAAACACTCAGGTAT at -46 (score 5)
  nfuA (SO_4619): NfuA Fe-S protein maturation
Operon erpA
  Site: ATACTTGAACAAAATAGTCAGGTAA at -88 (score 5.8)
  erpA (SO_1304): ErpA, essential respiratory protein A / probable iron binding protein from the HesB_IscA_SufA family
Operon dnrN
  Site: AATCTTGACTATTTTAGTCAAGATT at -167 (score 5.1)
  dnrN (SO_4302): Nitric oxide-dependent regulator DnrN or NorA
Operon ygbA
  Site: TTATCCGAGTCACAGACTAAGGTAT at -29 (score 4.1)
  ygbA (SO_0324): hypothetical protein involved in nitrosative stress
